Organism: Herpetosiphon aurantiacus (strain ATCC 23779 / DSM 785 / 114-95)

Sub-pathway: protoheme from protoporphyrin-IX
Step 1 of 1: Ferrochelatase, gene hemH (Haur_3547), UniProt A9B546, EC 4.98.1.1
  heme b + 2 H(+) = protoporphyrin IX + Fe(2+) [RHEA:22584]
  Location: Cytoplasm
  Evidence for the pathway: by sequence model

Pathway: protoheme biosynthesis (porphyrin-containing compound metabolism) in Herpetosiphon aurantiacus (strain ATCC 23779 / DSM 785 / 114-95).
